Selenocysteinyl-tRNA(Sec) biosynthesis in Oceanobacillus iheyensis (strain DSM 14371 / CIP 107618 / JCM 11309 / KCTC 3954 / HTE831)

Class: Aminoacyl-tRNA biosynthesis

Sub-pathway: L-seryl-tRNA(Sec) from L-serine and tRNA(Sec)
Step 1 of 1: Serine--tRNA ligase, gene serS (OB0012), UniProt Q8EU77, EC 6.1.1.11
  tRNA(Ser) + L-serine + ATP = L-seryl-tRNA(Ser) + AMP + diphosphate + H(+) [RHEA:12292]
  tRNA(Sec) + L-serine + ATP = L-seryl-tRNA(Sec) + AMP + diphosphate + H(+) [RHEA:42580]
  Location: Cytoplasm
  Function: Catalyzes the attachment of serine to tRNA(Ser). Is also able to aminoacylate tRNA(Sec) with serine, to form the misacylated tRNA L-seryl-tRNA(Sec), which will be further converted into selenocysteinyl-tRNA(Sec).
  Evidence for the pathway: by sequence model
